L-tryptophan biosynthesis in Methanococcus vannielii (strain ATCC 35089 / DSM 1224 / JCM 13029 / OCM 148 / SB)

Class: Amino-acid biosynthesis

Sub-pathway: L-tryptophan from chorismate
Step 2 of 5: Anthranilate phosphoribosyltransferase, gene trpD (Mevan_0332), UniProt A6UP19, EC 2.4.2.18
  N-(5-phospho-beta-D-ribosyl)anthranilate + diphosphate = 5-phospho-alpha-D-ribose 1-diphosphate + anthranilate [RHEA:11768]
  Cofactors: Mg(2+)
  Evidence for the pathway: by sequence model
Step 3 of 5: N-(5'-phosphoribosyl)anthranilate isomerase, gene trpF (Mevan_0329), UniProt A6UP16, EC 5.3.1.24
  N-(5-phospho-beta-D-ribosyl)anthranilate = 1-(2-carboxyphenylamino)-1-deoxy-D-ribulose 5-phosphate [RHEA:21540]
  Evidence for the pathway: by sequence model
Step 5 of 5: Tryptophan synthase alpha chain, gene trpA (Mevan_0327), UniProt A6UP14, EC 4.2.1.20
  (1S,2R)-1-C-(indol-3-yl)glycerol 3-phosphate + L-serine = D-glyceraldehyde 3-phosphate + L-tryptophan + H2O [RHEA:10532]
  Evidence for the pathway: by sequence model
